lysyl-tryptophyl-alpha-lysine
Rattus norvegicus, Comparative Toxicogenomics Database, MeSH C029535

Effects on cell and tissue processes:
- [Sodium Fluoride affects metabolic process] which results in increased abundance of lysyl-tryptophyl-alpha-lysine, in Serum (PMID 34089294)
